Caption: Metabolic rewiring in the different Rubisco dependent E. coli (RDE) screens. All RDE screens contain arabinose inducible BAD promoter-regulated prk genes whose product, phosphoribulokinase (PRK), phosphorylates ribulose 5-phosphate (R5P, produced in the pentose phosphate pathway, PPP) into RuBP. The toxicity of this reaction can be alleviated by expressing Rubisco to catalyse RuBP carboxylation into metabolically compatible 3-phosphoglycerate (3PGA). Cell growth can also arise from mutations that silence PRK to produce false positives (in which colony growth is independent of Rubisco activity). (a) The frequency of false positives in wild-type E. coli RDE screens is high (~0.5% of plated cells, left panel) reducing the number of colony-forming units (cfu) that can be effectively screened per plate. (b) The false positives frequency is >5-fold lower in the MM1 RDE system (middle panel) in which the gapA gene is deleted to stop flux through the glycolysis pathway []. (c) In RDE2, expressing PRK as an neomycin phoshotransferase II (NPTII) fusion prevents false positive selection, as silencing PRK co-suppresses NPTII expression, resulting in kanamycin sensitivity [].
Paper: Directed Evolution of an Improved Rubisco; In Vitro Analyses to Decipher Fact from Fiction. Yu Zhou, et al. Int J Mol Sci. 2019 Oct;20(20):5019. PMC6834295, F1
Pathway figure: Metabolic rewiring in the different Rubisco dependent E
